Pathway figure: Skin as a critical window in unveiling the pathophysiologic principles of COVID-19
Paper: The skin as a critical window in unveiling the pathophysiologic principles of COVID-19. Cynthia Magro, et al. Clin Dermatol. 2021 November-December;39(6):934-965. PMC8298003, F24
Text mining of the figure suggests these Homo sapiens genes: DESI1, SLC35G1, ACE2, STIP1, C3, ERVK-2, C5, C5AR1, C1QA, C1QB, FCGR1A, FCGR1BP, FCGR2A, FCGR3A, FCGR3B

Caption: The role of humoral immunity and classic complement pathway activation in the pathogenesis of cutaneous lesions in the setting of mild and moderate COVID-19. COVID-19, coronavirus disease 2019.
